Organism: Methylacidiphilum infernorum (isolate V4) (Methylokorus infernorum (strain V4))

Sub-pathway: orotate from (S)-dihydroorotate (quinone route)
Step 1 of 1: Dihydroorotate dehydrogenase (quinone), gene pyrD (Minf_0128), UniProt B3DX48, EC 1.3.5.2
  (S)-dihydroorotate + a quinone = orotate + a quinol [RHEA:30187]
  Cofactors: FMN
  Location: Cell membrane; Peripheral membrane protein
  Function: Catalyzes the conversion of dihydroorotate to orotate with quinone as electron acceptor.
  Evidence for the pathway: by sequence model

Sub-pathway: UMP from orotate
Step 2 of 2: Orotidine 5'-phosphate decarboxylase, gene pyrF (Minf_1285), UniProt B3DVI6, EC 4.1.1.23
  orotidine 5'-phosphate + H(+) = UMP + CO2 [RHEA:11596]
  Function: Catalyzes the decarboxylation of orotidine 5'-monophosphate (OMP) to uridine 5'-monophosphate (UMP).
  Evidence for the pathway: by sequence model

Pathway: UMP biosynthesis via de novo pathway (pyrimidine metabolism) in Methylacidiphilum infernorum (isolate V4) (Methylokorus infernorum (strain V4)).
